tRNA charging in Escherichia coli str. K-12 substr. W3110
Subsystem of iEC1372_W3110, a genome-scale metabolic model of Escherichia coli str. K-12 substr. W3110. It holds 22 reactions and 23 genes.
The model file names no subsystems; reactions are grouped by the subsystem or pathway that their identifiers have in BiGG, VMH, KEGG or MetaCyc, so a group may be only a fragment of its pathway.

1. Alanyl-tRNA synthetase, EC 6.1.1.7
   L-Alanine + ATP + TRNA(Ala) => L-Alanyl-tRNA(Ala) + AMP + Diphosphate  (cytosol)
   Genes: Y7U_RS14015

2. Aspartyl-tRNA synthetase, EC 6.1.1.12, 6.1.1.23
   L-Aspartate + ATP + TRNA(Asp) => AMP + L-Aspartyl-tRNA(Asp) + Diphosphate  (cytosol)
   Genes: Y7U_RS09800

3. Arginyl-tRNA synthetase, EC 6.1.1.19
   L-Arginine + ATP + TRNA(Arg) => AMP + L-Arginyl-tRNA(Arg) + Diphosphate  (cytosol)
   Genes: Y7U_RS09850

4. Asparaginyl-tRNA synthetase, EC 6.1.1.22
   L-Asparagine + ATP + TRNA Asn => AMP + L-Asparaginyl-tRNA(Asn) + Diphosphate  (cytosol)
   Genes: Y7U_RS04830

5. Cysteinyl-tRNA synthetase, EC 6.1.1.16, 6.1.1.15
   ATP + L-Cysteine + TRNA(Cys) => AMP + L-Cysteinyl-tRNA(Cys) + Diphosphate  (cytosol)
   Genes: cysS [Y7U_RS02695]

6. Glycyl-tRNA synthetase, EC 6.1.1.14
   ATP + Glycine + TRNA(Gly) => AMP + Glycyl-tRNA(Gly) + Diphosphate  (cytosol)
   Genes: glyS [Y7U_RS19345] and Y7U_RS19340

7. Glutaminyl-tRNA synthetase, EC 6.1.1.18
   ATP + L-Glutamine + TRNA(Gln) => AMP + L-Glutaminyl-tRNA(Gln) + Diphosphate  (cytosol)
   Genes: Y7U_RS03515

8. Methionyl-tRNA synthetase, EC 6.1.1.10
   ATP + L-Methionine + TRNA(Met) => AMP + L-Methionyl-tRNA (Met) + Diphosphate  (cytosol)
   Genes: metG [Y7U_RS11045]

9. Methionyl-tRNA formyltransferase, EC 2.1.2.9
   10-Formyltetrahydrofolate + L-Methionyl-tRNA (Met) => N-Formylmethionyl-tRNA + H+ + 5,6,7,8-Tetrahydrofolate  (cytosol)
   Genes: fmt [Y7U_RS20770]

10. Phenylalanyl-tRNA synthetase, EC 6.1.1.20
   ATP + L-Phenylalanine + TRNA(Phe) => AMP + L-Phenylalanyl-tRNA(Phe) + Diphosphate  (cytosol)
   Genes: pheT [Y7U_RS08980] and Y7U_RS08985

11. Prolyl-tRNA synthetase, EC 6.1.1.15
   ATP + L-Proline + TRNA(Pro) => AMP + Diphosphate + L-Prolyl-tRNA(Pro)  (cytosol)
   Genes: Y7U_RS00985

12. Seryl-tRNA synthetase, EC 6.1.1.11
   ATP + L-Serine + TRNA(Ser) => AMP + Diphosphate + L-Seryl-tRNA(Ser)  (cytosol)
   Genes: Y7U_RS04640

13. Seryl-tRNA synthetase (selenocystein), EC 6.1.1.11
   ATP + L-Serine + TRNA(SeCys) => AMP + Diphosphate + L-Seryl-tRNA(Sec)  (cytosol)
   Genes: Y7U_RS04640

14. Selenocysteine synthase, EC 2.9.1.1
   Selenophosphate + L-Seryl-tRNA(Sec) => H+ + Phosphate + L-Selenocysteinyl-tRNA(Sec)  (cytosol)
   Genes: Y7U_RS19170

15. Threonyl-tRNA synthetase, EC 6.1.1.3
   ATP + L-Threonine + TRNA(Thr) => AMP + Diphosphate + L-Threonyl-tRNA(Thr)  (cytosol)
   Genes: thrS [Y7U_RS09010]

16. Tyrosyl-tRNA synthetase, EC 6.1.1.1
   ATP + TRNA(Tyr) + L-Tyrosine => AMP + Diphosphate + L-Tyrosyl-tRNA(Tyr)  (cytosol)
   Genes: Y7U_RS08585

17. Tryptophanyl-tRNA synthetase, EC 6.1.1.2
   ATP + TRNA(Trp) + L-Tryptophan => AMP + Diphosphate + L-Tryptophanyl-tRNA(Trp)  (cytosol)
   Genes: Y7U_RS20280

18. Valyl-tRNA synthetase, EC 6.1.1.9
   ATP + TRNA(Val) + L-Valine => AMP + Diphosphate + L-Valyl-tRNA(Val)  (cytosol)
   Genes: Y7U_RS22135

19. Isoleucyl-tRNA synthetase, EC 6.1.1.5
   ATP + L-Isoleucine + TRNA(Ile) => AMP + L-Isoleucyl-tRNA(Ile) + Diphosphate  (cytosol)
   Genes: ileS [Y7U_RS00125]

20. Leucyl-tRNA synthetase, EC 6.1.1.4
   ATP + L-Leucine + TRNA(Leu) => AMP + L-Leucyl-tRNA(Leu) + Diphosphate  (cytosol)
   Genes: leuS [Y7U_RS03345]

21. Histidyl-tRNA synthetase, EC 6.1.1.21
   ATP + L-Histidine + TRNA(His) => AMP + L-Histidyl-tRNA(His) + Diphosphate  (cytosol)
   Genes: hisS [Y7U_RS13110]

22. Lysyl-tRNA synthetase, EC 6.1.1.6
   ATP + L-Lysine + TRNA(Lys) => AMP + L-Lysine-tRNA (Lys) + Diphosphate  (cytosol)
   Genes: lysS [Y7U_RS21485] or lysS [Y7U_RS15015]

Genes: Y7U_RS14015, Y7U_RS09800, Y7U_RS09850, Y7U_RS04830, cysS, fmt, glyS, Y7U_RS19340, Y7U_RS03515, metG, pheT, Y7U_RS08985, Y7U_RS00985, Y7U_RS19170, Y7U_RS04640, thrS, Y7U_RS08585, Y7U_RS20280, Y7U_RS22135, ileS, leuS, hisS, lysS